Pathway figure: Individual vs. combinatorial effect of elevated CO2 conditions and salinity stress on Arabidopsis thaliana liquid cultures: Comparing the early molecular response using time-series transcriptomic and metabolomic analyses
Paper: Individual vs. combinatorial effect of elevated CO2 conditions and salinity stress on Arabidopsis thaliana liquid cultures: Comparing the early molecular response using time-series transcriptomic and metabolomic analyses. Harin Kanani, et al. BMC Syst Biol. 2010;4:177-177. PMC3027597, F4
Automatic matches of the figure's words to Homo sapiens gene names (unchecked): SOS1, SOS2

Caption: The significance profile over time and the significance level by paired-SAM of genes in the SOS pathway due to (a) the elevated CO2 perturbation (yellow background), (b) the NaCl stress (light blue background) and c) the combined stress (purple background) on the control state. If a gene was identified as positively, negatively or nonsignificant at the n-th time point for a particular stress, then the n-th short arrow in the box corresponding to the color assigned to the particular stress next to the reaction catalyzed by the protein encoded by the particular gene is upward and colored red, downward and colored green or a black short line, respectively. If the gene was also identified as positively or negatively significant over all time points by paired SAM under the a), b) or c) perturbation, then the frame of the yellow (for a), light blue (for b) or purple (for c) box, is colored red or green, respectively.
